Curated chemical-gene interactions, Comparative Toxicogenomics Database
Organism: Canis lupus familiaris

The compound results in decreased expression of protein:
- LHB (PMID 21185367)

Interactions in context:
- the compound binds to and results in decreased activity of TACR3 protein (PMID 21185367)

Compound: 1-(2-(2-(3,4-dichlorophenyl)-4-(3,4,5-trimethoxybenzoyl)morpholin-2-yl)ethyl)spiro(benzo(c)thiophene-1(3H),4'-piperidine)-2-oxide (MeSH C530698)
